Cardiolipins
Rattus norvegicus, Comparative Toxicogenomics Database, MeSH D002308

Interactions in context:
- PLSCR3 protein affects the reaction [Rotenone affects the localization of Cardiolipins] (PMID 24036476)

Effects on cell and tissue processes:
- [Rotenone results in increased autophagy of mitochondrion] which affects the localization of Cardiolipins, in Brain, Neurons, Cells, Cultured, Mitochondrial Membranes (PMID 24036476)
- [Staurosporine results in increased autophagy of mitochondrion] which affects the localization of Cardiolipins, in Brain, Neurons, Cells, Cultured, Mitochondrial Membranes (PMID 24036476)
- [Troglitazone affects cardiolipin metabolic process] which results in increased degradation of Cardiolipins, in Liver, Mitochondria (PMID 31708537)
- [[Troglitazone affects cardiolipin metabolic process] which results in increased degradation of Cardiolipins] which results in increased abundance of monolysocardiolipin, in Liver, Mitochondria (PMID 31708537)
- [endotoxin, Escherichia coli results in increased lipid catabolic process] which results in increased oxidation of Cardiolipins, in Liver, Mitochondria (PMID 31813902)
- Cardiolipins promotes the reaction [Spermine results in decreased membrane lipid catabolic process], in Mitochondria, Liver (PMID 2758801)
- Cardiolipins results in increased negative regulation of mitochondrial membrane permeability, in Mitochondria, Liver (PMID 29743445)
- Cardiolipins inhibits the reaction [Troglitazone results in increased positive regulation of mitochondrial membrane permeability], in Mitochondria, Liver (PMID 29743445)
- Cardiolipins metabolite promotes the reaction [Troglitazone results in increased positive regulation of mitochondrial membrane permeability], in Mitochondria, Liver (PMID 29743445)
- Cardiolipins metabolite results in increased positive regulation of mitochondrial membrane permeability, in Mitochondria, Liver (PMID 29743445)
